Caption: The Met TM pathway, the major metabolic outlet for free Met. Adapted from Dever JT, Elfarra AA. Gender differences in methionine accumulation and metabolism in freshly isolated mouse hepatocytes: Potential roles in toxicity. Toxicol Appl Pharmacol 2009;236:358–65 with permission from Elsevier.
Paper: The Biochemical and Toxicological Significance of Hypermethionemia: New Insights and Clinical Relevance. Joseph Dever, et al. Expert Opin Drug Metab Toxicol. ;6(11):1333-1346. PMC2957509, F1
Pathway figure: The Met TM pathway, the major metabolic outlet for free Met
